Pathway: D-alanine degradation
Organism: Erwinia tasmaniensis (strain DSM 17950 / CFBP 7177 / CIP 109463 / NCPPB 4357 / Et1/99)

Class: Amino-acid degradation

Sub-pathway: NH(3) and pyruvate from D-alanine
Step 1 of 1: D-amino acid dehydrogenase, gene dadA (ETA_15440), UniProt B2VJ51, EC 1.4.99.-
  a D-alpha-amino acid + A + H2O = a 2-oxocarboxylate + AH2 + NH4(+) [RHEA:18125]
  Cofactors: FAD
  Function: Oxidative deamination of D-amino acids.
